MNXR202376: reaction in the MetaNetX namespace

Reaction: neomorphinone + H(+) + NADPH = neomorphine + NADP(+)
Mass and charge balanced.
Compounds:
- neomorphinone (MNXM1378657; chebi:194188), C17H18NO3, charge 1, SMILES C[NH+]1CC[C@@]23C4=CCC(=O)[C@@H]2OC2=C3C(=CC=C2O)C[C@H]41
- H(+) (MNXM1; mnx:PROTON), H, charge 1, SMILES [H+]
- NADPH (MNXM738702; chebi:57783), C21H26N7O17P3, charge -4, SMILES NC(=O)C1=CN([C@@H]2O[C@H](COP(=O)([O-])OP(=O)([O-])OC[C@H]3O[C@@H](N4C=NC5=C4N=CN=C5N)[C@H](OP(=O)([O-])[O-])[C@@H]3O)[C@@H](O)[C@H]2O)C=CC1
- neomorphine (MNXM1378842; chebi:194513), C17H20NO3, charge 1, SMILES C[NH+]1CC[C@@]23C4=CC[C@H](O)[C@@H]2OC2=C3C(=CC=C2O)C[C@H]41
- NADP(+) (MNXM5; chebi:58349), C21H25N7O17P3, charge -3, SMILES NC(=O)C1=CC=C[N+]([C@@H]2O[C@H](COP(=O)([O-])OP(=O)([O-])OC[C@H]3O[C@@H](N4C=NC5=C4N=CN=C5N)[C@H](OP(=O)([O-])[O-])[C@@H]3O)[C@@H](O)[C@H]2O)=C1

The same reaction in each source database:
- Rhea 75971: neomorphine + NADP(+) = neomorphinone + NADPH + H(+)
